Regulated entity: TUBB4A
Type: protein
Organism: Homo sapiens
Identifier: P04350
Protein name: Tubulin beta-4A chain

Curated causal relations that act on it:
- NUMA1 (Nuclear mitotic apparatus protein 1) up-regulates TUBB4A by binding.
  Evidence (PMID 11956313; Homo sapiens): Direct binding of numa to tubulin is mediated by a novel sequence motif in the tail domain that bundles and stabilizes microtubules.
- Vincristine sulfate (chemical) down-regulates the activity of TUBB4A by chemical inhibition.
  Evidence (PMID 30599272; Homo sapiens): Vincristine is commonly administered as an effective anti-brain tumor drug. Vincristine treatment also impaired the microtubule-associated protein tubulin, and fibronectin, and downregulated MMP10 activity.